EC 4.1.99, Other carbon-carbon lyases (SABIO-RK enzyme)
Class: Lyases > Carbon-carbon lyases > Other carbon-carbon lyases

Reactions measured:
- Phosphate + 2 H2O + Pyridine-2,3-dicarboxylate <-> Glycerone phosphate + Iminoaspartate
- 3-Oxo-4-methylpentanoate <-> Acetate + (R)-3-Methyl-2-oxobutanoate
- Isochorismate <-> Pyruvate + Salicylate
- Coenzyme A + (R)-2-(2-Carboxyethyl)-3-methyl-6-oxocyclohex-1-ene-1-carboxyl-CoA <-> Acetyl-CoA + 4-Methyl-5-oxo-octanedioyl-CoA
- (R)-2-(2-Carboxyethyl)-3-methyl-6-oxocyclohex-1-ene-1-carboxyl-CoA + IpdAB <-> Enzyme-ligand complex